Alternate carbon metabolism in Ligilactobacillus salivarius DSM 20555 = ATCC 11741
Subsystem of Koduru2022 - Lactobacillus salivarius ATCC 11741 (BioModels MODEL2210190008), a genome-scale metabolic model of Ligilactobacillus salivarius DSM 20555 = ATCC 11741. It holds 54 reactions and 56 genes.

- N-Acetyl-D-muramoyl-L-alanine + H2O => N-Acetyl-D-muramoate + L-Alanine in the cytoplasm. N-acetylmuramoyl-L-alanine amidase (EC 3.5.1.28), encoded by COBRAProtein60.
- Dihydroxyacetone + Phosphoenolpyruvate => Dihydroxyacetone phosphate + Pyruvate in the cytoplasm. Dihydroxyacetone phosphotransferase (EC 2.7.1.121), encoded by (COBRAProtein146 and COBRAProtein148 and COBRAProtein149 and COBRAProtein14 and COBRAProtein13) or (COBRAProtein147 and COBRAProtein148 and COBRAProtein149 and COBRAProtein14 and COBRAProtein13).
- D-Fructose 1-phosphate <=> Dihydroxyacetone phosphate + D-Glyceraldehyde in the cytoplasm. D Fructose 1 phosphate D glyceraldehyde 3 phosphate lyase (EC 4.1.2.13), encoded by COBRAProtein177 or COBRAProtein176.
- Xylulose 1-phosphate <=> Dihydroxyacetone phosphate + Glycolaldehyde in the cytoplasm. L xylulose 1 phosphate glycolaldehyde lyase glycerone phosphate forming (EC 4.1.2.19), encoded by COBRAProtein384.
- Acetyl-CoA + D-Glucosamine 1-phosphate => N-Acetyl-D-glucosamine 1-phosphate + Coenzyme A + H+ in the cytoplasm. glucosamine-1-phosphate N-acetyltransferase (EC 2.3.1.157), encoded by COBRAProtein191.
- N-Acetyl-D-glucosamine 1-phosphate + H+ + UTP => Diphosphate + UDP-N-acetyl-D-glucosamine in the cytoplasm. UDP-N-acetylglucosamine diphosphorylase (EC 2.7.7.23), encoded by COBRAProtein191.
- UDP-N-acetyl-D-glucosamine <=> UDP-N-acetyl-D-mannosamine in the cytoplasm. UDP-N-acetylglucosamine 2-epimerase (EC 5.1.3.14), encoded by COBRAProtein471 or COBRAProtein470.
- UDP-N-acetyl-D-glucosamine <=> UDP-N-acetyl-D-galactosamine in the cytoplasm. UDP N acetyl D glucosamine 4 epimerase (EC 5.1.3.7), encoded by COBRAProtein506 or COBRAProtein480.
- H2O + Lactose => D-Galactose + D-Glucose in the cytoplasm. beta-galactosidase (EC 3.2.1.23), encoded by COBRAProtein206.
- D-Galactose <=> alpha-D galactose in the cytoplasm. aldose 1-epimerase (EC 5.1.3.3), encoded by COBRAProtein202 or COBRAProtein201.
- alpha-D galactose + ATP => ADP + alpha-D-Galactose 1-phosphate + H+ in the cytoplasm. galactokinase (EC 2.7.1.6), encoded by COBRAProtein200.
- alpha-D-Galactose 1-phosphate + H+ + UTP <=> Diphosphate + UDPgalactose in the cytoplasm. galactose-1-phosphate uridylyltransferase (EC 2.7.7.10), encoded by COBRAProtein207 or COBRAProtein208.
- UDPglucose <=> UDPgalactose in the cytoplasm. UDPglucose 4-epimerase (EC 5.1.3.2), encoded by COBRAProtein480 or COBRAProtein479.
- UDPgalactose => UDP-D-galacto-1,4-furanose in the cytoplasm. UDPgalactopyranose mutase (EC 5.4.99.9), encoded by COBRAProtein481.
- D-Glucose 1-phosphate + H+ + UTP <=> Diphosphate + UDPglucose in the cytoplasm. UTP-glucose-1-phosphate uridylyltransferase (EC 2.7.7.9), encoded by COBRAProtein216.
- D-Mannitol 1-phosphate + Nicotinamide adenine dinucleotide <=> D-Fructose 6-phosphate + H+ + Nicotinamide adenine dinucleotide - reduced in the cytoplasm. mannitol-1-phosphate 5-dehydrogenase (EC 1.1.1.17), encoded by COBRAProtein299.
- D-Fructose 6-phosphate + L-Glutamine => D-Glucosamine 6-phosphate + L-Glutamate in the cytoplasm. glutamine-fructose-6-phosphate transaminase (EC 2.6.1.16), encoded by COBRAProtein221.
- D-Glucosamine 6-phosphate + H2O => D-Fructose 6-phosphate + Ammonium in the cytoplasm. glucosamine-6-phosphate deaminase (EC 3.5.99.6), encoded by COBRAProtein196.
- D-Mannose 6-phosphate <=> D-Fructose 6-phosphate in the cytoplasm. mannose-6-phosphate isomerase (EC 5.3.1.8), encoded by COBRAProtein307.
- Nicotinamide adenine dinucleotide + D-Sorbitol 6-phosphate <=> D-Fructose 6-phosphate + H+ + Nicotinamide adenine dinucleotide - reduced in the cytoplasm. sorbitol-6-phosphate dehydrogenase (EC 1.1.1.140), encoded by COBRAProtein436.
- D-Glucosamine 1-phosphate <=> D-Glucosamine 6-phosphate in the cytoplasm. phosphoglucosamine mutase (EC 5.4.2.10), encoded by COBRAProtein354.
- Gly glu L + H2O <=> L-Glutamate + Glycine in the cytoplasm. methionyl aminopeptidase (EC 3.4.11.18), encoded by COBRAProtein309.
- Gly asp L + H2O <=> L-Aspartate + Glycine in the cytoplasm. methionyl aminopeptidase (EC 3.4.11.18), encoded by COBRAProtein309.
- Acetyl-CoA + Maltose => Acetyl-maltose + Coenzyme A in the cytoplasm. maltose O-acetyltransferase (EC 2.3.1.79), encoded by COBRAProtein306.
- D-Mannose 1-phosphate <=> D-Mannose 6-phosphate in the cytoplasm. phosphomannomutase (EC 5.4.2.8), encoded by COBRAProtein372.
- H2O + Raffinose => D-Galactose + Sucrose in the cytoplasm. Raffinose galactohydrolase (EC 3.2.1.22), encoded by COBRAProtein203 or COBRAProtein205.
- L-Iditol + Nicotinamide adenine dinucleotide <=> H+ + Nicotinamide adenine dinucleotide - reduced + L-Sorbose in the cytoplasm. L-iditol 2-dehydrogenase (EC 1.1.1.14), encoded by COBRAProtein93.
- Nicotinamide adenine dinucleotide + D-Sorbitol => D-Fructose + H+ + Nicotinamide adenine dinucleotide - reduced in the cytoplasm. D-sorbitol dehydrogenase (EC 1.1.1.14), encoded by COBRAProtein93.
- D-Fructose + H+ + Nicotinamide adenine dinucleotide - reduced => D-Mannitol + Nicotinamide adenine dinucleotide in the cytoplasm. Mannitol dehydrogenase (EC 1.1.1.67), encoded by COBRAProtein513.
- Nicotinamide adenine dinucleotide + L-Sorbitol => H+ + Nicotinamide adenine dinucleotide - reduced + L-Sorbose in the cytoplasm. L-sorbitol dehydrogenase (L-sorbose-producing) (EC 1.1.1.14), encoded by COBRAProtein93.
- H+ + Nicotinamide adenine dinucleotide phosphate - reduced + UDP-N-acetyl-3-O-(1-carboxyvinyl)-D-glucosamine => Nicotinamide adenine dinucleotide phosphate + UDP-N-acetylmuramate in the cytoplasm. UDP-N-acetylenolpyruvoylglucosamine reductase (EC 1.1.1.158), encoded by COBRAProtein476.
- Beta-D-Fructose 6-phosphate + Diphosphate <=> D-Fructose 1,6-bisphosphate + H+ + Phosphate in the cytoplasm. ATP D fructose 6 phosphate 1 phosphotransferase (EC 2.7.1.11), encoded by COBRAProtein351.
- D-Xylose <=> D-Xylulose in the cytoplasm. D xylose aldose ketose isomerase (EC 5.3.1.5), encoded by COBRAProtein198.
- ATP + D-Xylulose => ADP + H+ + D-Xylulose 5-phosphate in the cytoplasm. xylulokinase (EC 2.7.1.17), encoded by COBRAProtein255.
- L-Ribulose 5-phosphate <=> D-Xylulose 5-phosphate in the cytoplasm. L-ribulose-phosphate 4-epimerase (EC 5.1.3.4), encoded by COBRAProtein176.
- Galactitol 1-phosphate + Nicotinamide adenine dinucleotide <=> H+ + Nicotinamide adenine dinucleotide - reduced + D-Tagatose 6-phosphate in the cytoplasm. Galactitol 1 phosphate NAD oxidoreductase (EC 1.1.1.251), encoded by COBRAProtein93 or COBRAProtein513.
- ATP + D-Tagatose 6-phosphate => ADP + H+ + D-Tagatose 1,6-biphosphate in the cytoplasm. Phosphofructokinase (EC 2.7.1.11), encoded by COBRAProtein351.
- L-Arabinose + H+ + Nicotinamide adenine dinucleotide phosphate - reduced <=> L Arabinitol + Nicotinamide adenine dinucleotide phosphate in the cytoplasm. L Arabitol NADP 1 oxidoreductase (EC 1.1.1.21), encoded by COBRAProtein517 or COBRAProtein516.
- H2O + Mannotriose (beta-1,4) => D-Galactose + 11 H+ + Melibiose in the cytoplasm. R05549 (EC 3.2.1.22), encoded by COBRAProtein203.
- H2O + Melibiose => D-Galactose + D-Glucose in the cytoplasm. a-galactosidase (melibiose) (EC 3.2.1.22), encoded by COBRAProtein203 or COBRAProtein205 or COBRAProtein204.
- ATP + Dihydroxyacetone => ADP + Dihydroxyacetone phosphate + H+ in the cytoplasm. Dihydroxyacetone kinase (EC 2.7.1.29), encoded by COBRAProtein540.
- 2-Deoxy-D-gluconate + Nicotinamide adenine dinucleotide => 3-Dehydro-2-deoxy-D-gluconate + H+ + Nicotinamide adenine dinucleotide - reduced in the cytoplasm. 2-deoxy-D-gluconate 3-dehydrogenase (EC 1.1.1.125), encoded by COBRAProtein546.
- 2,5-diketo-D-gluconate + H+ + Nicotinamide adenine dinucleotide phosphate - reduced => 2-Dehydro-L-gulonate + Nicotinamide adenine dinucleotide phosphate in the cytoplasm. 2,5-diketo-D-gluconate reductase (EC 1.1.1.274), encoded by COBRAProtein547 or COBRAProtein548.
- L-Arabinose <=> L-Ribulose in the cytoplasm. L-arabinose isomerase (EC 5.3.1.4), encoded by COBRAProtein562.
- Epimelibiose + H2O => D-Galactose + D-Mannose in the cytoplasm. Epimelibiose galactohydrolase (EC 3.2.1.22), encoded by COBRAProtein203.
- 1 alpha D Galactosyl myo inositol + H2O => D-Galactose + myo-Inositol in the cytoplasm. 1-alpha-D-Galactosyl-myo-inositol galactohydrolase (EC 3.2.1.22), encoded by COBRAProtein203.
- myo-Inositol + Nicotinamide adenine dinucleotide => 2-Inosose + H+ + Nicotinamide adenine dinucleotide - reduced in the cytoplasm. inositol 2-dehydrogenase (EC 1.1.1.18), encoded by COBRAProtein285.
- Galactosylglycerol + H2O => D-Galactose + Glycerol in the cytoplasm. Galactosylglycerol galactohydrolase (EC 3.2.1.22), encoded by COBRAProtein203.
- Chtn c + 2 H2O => 3 N-Acetyl-D-glucosamine in the extracellular. chitinase, extracellular (EC 3.2.1.14), encoded by COBRAProtein587.
- N-Acetylneuraminate => N-Acetyl-D-mannosamine + Pyruvate in the cytoplasm. N-Acetylneuraminate lyase (EC 4.1.3.3), encoded by COBRAProtein27.
- N-Acetyl-D-mannosamine + ATP => N-Acetyl-D-mannosamine 6-phosphate + ADP + H+ in the cytoplasm. N-acetyl-D-mannosamine kinase (EC 2.7.1.60), encoded by COBRAProtein62.
- N-Acetyl-D-mannosamine 6-phosphate => N-Acetyl-D-glucosamine 6-phosphate in the cytoplasm. N-acetylmannosamine 6-phoshpate epimerase (EC 5.1.3.9), encoded by COBRAProtein61.
- N-Acetyl-D-glucosamine 6-phosphate + H2O => Acetate + D-Glucosamine 6-phosphate in the cytoplasm. N-acetylglucosamine-6-phosphate deacetylase (EC 3.5.1.25), encoded by COBRAProtein47.
- N-Acetyl-D-mannosamine + H2O + Phosphoenolpyruvate <=> N-Acetylneuraminate + Phosphate in the cytoplasm. N Acetylneuraminate pyruvate lyase (EC 2.5.1.56), encoded by COBRAProtein543.